Mating factor alpha-2 (MF(ALPHA)2, YGL089C, UniProt P32435)

Organism: Saccharomyces cerevisiae S288C
General function: pheromone-dependent signal transduction involved in conjugation with cellular fusion
Specific function: The active factor is excreted into the culture medium by haploid cells of the alpha mating type and acts on cells of the opposite mating type (type A). It mediates the conjugation process between the two types by inhibiting the initiation of DNA synthesis in type a cells and synchronizing them with type alpha.

Gene Ontology
Function: pheromone-dependent signal transduction involved in conjugation with cellular fusion; extracellular region; mating pheromone activity; mating